yusO regulon
Bacillus subtilis subsp. subtilis str. 168, Abasy Atlas

Regulator gene: BSU32870, transcriptional regulator (MarR family, low level antibiotic resistance)

Repressed targets (2):
- yusO (BSU32870), HTH-type transcriptional regulator YusO: weak evidence
- yusP (BSU32880), MFS transporter: weak evidence
